MNXR197255: 2,6-dioxo-6-phenylhexa-3-enoate hydrolase

Reaction: (2Z)-2-hydroxypenta-2,4-dienoate + 2 H(+) + benzoate = HPK + H2O
Mass and charge balanced.
Compounds:
- (2Z)-2-hydroxypenta-2,4-dienoate (MNXM1364412; chebi:67152), C5H5O3, charge -1, SMILES C=C/C=C(\O)C(=O)[O-]
- H(+) (MNXM1; mnx:PROTON), H, charge 1, SMILES [H+]
- benzoate (MNXM217; chebi:16150), C7H5O2, charge -1, SMILES O=C([O-])C1=CC=CC=C1
- HPK (MNXM1371071; chebi:228828), C12H10O4, charge 0, SMILES O=C(O)C(=O)/C=C/CC(=O)C1=CC=CC=C1
- H2O (WATER; mnx:WATER), H2O, charge 0, SMILES [H]O[H]
EC numbers: 3.7.1.8 (2,6-dioxo-6-phenylhexa-3-enoate hydrolase)

The same reaction in each source database:
- MetaCyc 3.7.1.8-RXN: 2,6-dioxo-6-phenylhexa-3-enoate + H2O => (2Z)-2-hydroxypenta-2,4-dienoate + benzoate + H+
